SNP1 (SGD:S000001323)
Organism: Saccharomyces cerevisiae S288C
Type: Gene Ontology causal activity model

Annotated activities:
- SNP1 has U1 snRNA binding; input SNR19 [physical interaction: PMID 1387202]
- SNP1 has mRNA binding; input NAM8; input SMD1; input SMD3; input SNU56; input STO1; input YHC1 [physical interaction: PMID 10072386]
- SNP1 acts in mRNA splicing, via spliceosome [physical interaction: PMID 10072386]
Other statements:
- SNP1 (part of U1 snRNP) [direct assay: PMID 9630245]
- SNP1 (part of U2-type prespliceosome) [direct assay: PMID 16618970]
- SNP1 (part of commitment complex) [physical interaction: PMID 10072386]